EC 4.2.1.1: carbonic anhydrase (BRENDA) (part 19 of 30)
Reaction: H2CO3 = CO2 + H2O

Rodriguez, O.M.; Maresca, A.; Tempera, C.A.; Bravo, R.D.; Colinas, P.A.; Supuran, C.T. N-beta-Glycosyl sulfamides are selective inhibitors of the cancer associated carbonic anhydrase isoforms IX and XII (2011), Bioorg. Med. Chem. Lett., 21, 4447-4450.
Organisms: Homo sapiens
Metals and ions: Zn2+ (required)
Inhibitors (-): (3aR,5aR,8aR,8bS)-2,2,7,7-tetramethyltetrahydro-3aH-bis[1,3]dioxolo[4,5-b:4',5'-d]pyran-3a-yl sulfamate; 2,3,4,6-tetra-O-acetyl-N-sulfamoyl-beta-D-galactopyranosylamine; 2,3,4,6-tetra-O-acetyl-N-sulfamoyl-beta-D-glucopyranosylamine; 2,3,4,6-tetra-O-acetyl-N-sulfamoyl-beta-D-mannopyranosylamine; 2,3,4-tri-O-acetyl-6-deoxy-N-sulfamoyl-alpha-L-glucopyranosylamine; 3,4,6-tri-O-acetyl-2-deoxy-N-sulfamoyl-beta-D-arabino-hexopyranosylamine; 3,4,6-tri-O-acetyl-2-deoxy-N-sulfamoyl-beta-D-lyxo-hexopyranosylamine; 6-deoxy-N-sulfamoyl-alpha-L-glucopyranosylamine; N-beta-glycosyl sulfamides are selective inhibitors of the cancer-associated carbonic anhydrase isoforms IX and XII; N-sulfamoyl-beta-D-galactopyranosylamine; N-sulfamoyl-beta-D-glucopyranosylamine; N-sulfamoyl-beta-D-mannopyranosylamine; N-[(3aR,5aR,8aR,8bS)-2,2,7,7-tetramethyltetrahydro-3aH-bis[1,3]dioxolo[4,5-b:4',5'-d]pyran-3a-yl]sulfamic amide; topiramate
Ki: 0.0000038 mM for (3aR,5aR,8aR,8bS)-2,2,7,7-tetramethyltetrahydro-3aH-bis[1,3]dioxolo[4,5-b:4',5'-d]pyran-3a-yl sulfamate (isozyme hCA XII, pH not specified in the publication, temperature not specified in the publication); 0.0000048 mM for 3,4,6-tri-O-acetyl-2-deoxy-N-sulfamoyl-beta-D-arabino-hexopyranosylamine (isozyme hCA XII, pH not specified in the publication, temperature not specified in the publication); 0.000005 mM for (3aR,5aR,8aR,8bS)-2,2,7,7-tetramethyltetrahydro-3aH-bis[1,3]dioxolo[4,5-b:4',5'-d]pyran-3a-yl sulfamate (isozyme hCA II, pH not specified in the publication, temperature not specified in the publication); 0.000005 mM for 2,3,4,6-tetra-O-acetyl-N-sulfamoyl-beta-D-mannopyranosylamine (isozyme hCA IX, pH not specified in the publication, temperature not specified in the publication); 0.0000053 mM for 2,3,4-tri-O-acetyl-6-deoxy-N-sulfamoyl-alpha-L-glucopyranosylamine (isozyme hCA IX, pH not specified in the publication, temperature not specified in the publication); 0.0000054 mM for 2,3,4,6-tetra-O-acetyl-N-sulfamoyl-beta-D-glucopyranosylamine (isozyme hCA XII, pH not specified in the publication, temperature not specified in the publication); 0.0000056 mM for 2,3,4,6-tetra-O-acetyl-N-sulfamoyl-beta-D-mannopyranosylamine (isozyme hCA XII, pH not specified in the publication, temperature not specified in the publication); 0.0000058 mM for 2,3,4-tri-O-acetyl-6-deoxy-N-sulfamoyl-alpha-L-glucopyranosylamine (isozyme hCA XII, pH not specified in the publication, temperature not specified in the publication); 0.0000065 mM for 2,3,4,6-tetra-O-acetyl-N-sulfamoyl-beta-D-galactopyranosylamine (isozyme hCA XII, pH not specified in the publication, temperature not specified in the publication); 0.0000072 mM for 2,3,4,6-tetra-O-acetyl-N-sulfamoyl-beta-D-galactopyranosylamine (isozyme hCA IX, pH not specified in the publication, temperature not specified in the publication); 0.0000077 mM for 2,3,4,6-tetra-O-acetyl-N-sulfamoyl-beta-D-glucopyranosylamine (isozyme hCA IX, pH not specified in the publication, temperature not specified in the publication); 0.0000078 mM for 3,4,6-tri-O-acetyl-2-deoxy-N-sulfamoyl-beta-D-lyxo-hexopyranosylamine (isozyme hCA XII, pH not specified in the publication, temperature not specified in the publication); 0.000011 mM for 3,4,6-tri-O-acetyl-2-deoxy-N-sulfamoyl-beta-D-lyxo-hexopyranosylamine (isozyme hCA II, pH not specified in the publication, temperature not specified in the publication); 0.000012 mM for 3,4,6-tri-O-acetyl-2-deoxy-N-sulfamoyl-beta-D-arabino-hexopyranosylamine (isozyme hCA II, pH not specified in the publication, temperature not specified in the publication); 0.000013 mM for 3,4,6-tri-O-acetyl-2-deoxy-N-sulfamoyl-beta-D-arabino-hexopyranosylamine (isozyme hCA IX, pH not specified in the publication, temperature not specified in the publication); 0.000016 mM for 3,4,6-tri-O-acetyl-2-deoxy-N-sulfamoyl-beta-D-lyxo-hexopyranosylamine (isozyme hCA IX, pH not specified in the publication, temperature not specified in the publication); 0.000058 mM for (3aR,5aR,8aR,8bS)-2,2,7,7-tetramethyltetrahydro-3aH-bis[1,3]dioxolo[4,5-b:4',5'-d]pyran-3a-yl sulfamate (isozyme hCA IX, pH not specified in the publication, temperature not specified in the publication); 0.000076 mM for 2,3,4,6-tetra-O-acetyl-N-sulfamoyl-beta-D-galactopyranosylamine (isozyme hCA II, pH not specified in the publication, temperature not specified in the publication); 0.000081 mM for 2,3,4,6-tetra-O-acetyl-N-sulfamoyl-beta-D-glucopyranosylamine (isozyme hCA II, pH not specified in the publication, temperature not specified in the publication); 0.000082 mM for 2,3,4-tri-O-acetyl-6-deoxy-N-sulfamoyl-alpha-L-glucopyranosylamine (isozyme hCA II, pH not specified in the publication, temperature not specified in the publication); 0.000085 mM for 2,3,4,6-tetra-O-acetyl-N-sulfamoyl-beta-D-mannopyranosylamine (isozyme hCA II, pH not specified in the publication, temperature not specified in the publication); 0.00025 mM for (3aR,5aR,8aR,8bS)-2,2,7,7-tetramethyltetrahydro-3aH-bis[1,3]dioxolo[4,5-b:4',5'-d]pyran-3a-yl sulfamate (isozyme hCA I, pH not specified in the publication, temperature not specified in the publication)
Ki: 0.00083 mM for 3,4,6-tri-O-acetyl-2-deoxy-N-sulfamoyl-beta-D-arabino-hexopyranosylamine (isozyme hCA I, pH not specified in the publication, temperature not specified in the publication); 0.00083 mM for 3,4,6-tri-O-acetyl-2-deoxy-N-sulfamoyl-beta-D-lyxo-hexopyranosylamine (isozyme hCA I, pH not specified in the publication, temperature not specified in the publication); 0.00094 mM for N-sulfamoyl-beta-D-galactopyranosylamine (isozyme hCA IX, pH not specified in the publication, temperature not specified in the publication); 0.00179 mM for N-sulfamoyl-beta-D-mannopyranosylamine (isozyme hCA IX, pH not specified in the publication, temperature not specified in the publication); 0.001875 mM for N-[(3aR,5aR,8aR,8bS)-2,2,7,7-tetramethyltetrahydro-3aH-bis[1,3]dioxolo[4,5-b:4',5'-d]pyran-3a-yl]sulfamic amide (isozyme hCA XII, pH not specified in the publication, temperature not specified in the publication); 0.00197 mM for N-sulfamoyl-beta-D-glucopyranosylamine (isozyme hCA XII, pH not specified in the publication, temperature not specified in the publication); 0.002135 mM for N-[(3aR,5aR,8aR,8bS)-2,2,7,7-tetramethyltetrahydro-3aH-bis[1,3]dioxolo[4,5-b:4',5'-d]pyran-3a-yl]sulfamic amide (isozyme hCA II, pH not specified in the publication, temperature not specified in the publication); 0.00314 mM for 6-deoxy-N-sulfamoyl-alpha-L-glucopyranosylamine (isozyme hCA IX, pH not specified in the publication, temperature not specified in the publication); 0.00345 mM for N-[(3aR,5aR,8aR,8bS)-2,2,7,7-tetramethyltetrahydro-3aH-bis[1,3]dioxolo[4,5-b:4',5'-d]pyran-3a-yl]sulfamic amide (isozyme hCA I, pH not specified in the publication, temperature not specified in the publication); 0.003714 mM for 2,3,4,6-tetra-O-acetyl-N-sulfamoyl-beta-D-glucopyranosylamine (isozyme hCA I, pH not specified in the publication, temperature not specified in the publication); 0.00458 mM for N-[(3aR,5aR,8aR,8bS)-2,2,7,7-tetramethyltetrahydro-3aH-bis[1,3]dioxolo[4,5-b:4',5'-d]pyran-3a-yl]sulfamic amide (isozyme hCA IX, pH not specified in the publication, temperature not specified in the publication); 0.00468 mM for N-sulfamoyl-beta-D-glucopyranosylamine (isozyme hCA II, pH not specified in the publication, temperature not specified in the publication); 0.00544 mM for N-sulfamoyl-beta-D-mannopyranosylamine (isozyme hCA XII, pH not specified in the publication, temperature not specified in the publication); 0.00647 mM for N-sulfamoyl-beta-D-glucopyranosylamine (isozyme hCA IX, pH not specified in the publication, temperature not specified in the publication); 0.00823 mM for N-sulfamoyl-beta-D-galactopyranosylamine (isozyme hCA XII, pH not specified in the publication, temperature not specified in the publication); 0.008637 mM for 2,3,4,6-tetra-O-acetyl-N-sulfamoyl-beta-D-galactopyranosylamine (isozyme hCA I, pH not specified in the publication, temperature not specified in the publication); 0.00953 mM for 2,3,4-tri-O-acetyl-6-deoxy-N-sulfamoyl-alpha-L-glucopyranosylamine (isozyme hCA I, pH not specified in the publication, temperature not specified in the publication); 0.009703 mM for 2,3,4,6-tetra-O-acetyl-N-sulfamoyl-beta-D-mannopyranosylamine (isozyme hCA I, pH not specified in the publication, temperature not specified in the publication); 0.0099 mM for 6-deoxy-N-sulfamoyl-alpha-L-glucopyranosylamine (isozyme hCA XII, pH not specified in the publication, temperature not specified in the publication); 0.0212 mM for N-sulfamoyl-beta-D-mannopyranosylamine (isozyme hCA II, pH not specified in the publication, temperature not specified in the publication); 0.0223 mM for 6-deoxy-N-sulfamoyl-alpha-L-glucopyranosylamine (isozyme hCA II, pH not specified in the publication, temperature not specified in the publication); 0.0485 mM for N-sulfamoyl-beta-D-galactopyranosylamine (isozyme hCA II, pH not specified in the publication, temperature not specified in the publication); 0.0658 mM for N-sulfamoyl-beta-D-galactopyranosylamine (isozyme hCA I, pH not specified in the publication, temperature not specified in the publication)
Ki: 0.0754 mM for N-sulfamoyl-beta-D-glucopyranosylamine (isozyme hCA I, pH not specified in the publication, temperature not specified in the publication); 0.0919 mM for N-sulfamoyl-beta-D-mannopyranosylamine (isozyme hCA I, pH not specified in the publication, temperature not specified in the publication); 0.5 mM for 6-deoxy-N-sulfamoyl-alpha-L-glucopyranosylamine (above, isozyme hCA I, pH not specified in the publication, temperature not specified in the publication)
Localisation: cytosol (cytosolic isozymes hCA I and hCA II); membrane (transmembrane isozymes hCA IX and hCA XII)
Names used: carbonic anhydrase

Saada, M.C.; Vullo, D.; Montero, J.L.; Scozzafava, A.; Winum, J.Y.; Supuran, C.T. Carbonic anhydrase I and II activation with mono- and dihalogenated histamine derivatives (2011), Bioorg. Med. Chem. Lett., 21, 4884-4887.
Organisms: Homo sapiens
Metals and ions: Zn2+ (required)
Activators (+): 2-(2,5-dibromo-1H-imidazol-4-yl)ethanamine; 2-(2,5-dichloro-1H-imidazol-4-yl)ethanamine; 2-(2,5-diiodo-1H-imidazol-4-yl)ethanamine; 2-(5-bromo-1H-imidazol-4-yl)ethanamine; 2-(5-chloro-1H-imidazol-4-yl)ethanamine; 2-(5-iodo-1H-imidazol-4-yl)ethanamine; histamine; Ka values of activators of isozymes hCA I and hCA II, overview; tert-butyl [2-(2,5-dibromo-1H-imidazol-4-yl)ethyl]carbamate; tert-butyl [2-(2,5-dichloro-1H-imidazol-4-yl)ethyl]carbamate; tert-butyl [2-(2,5-diiodo-1H-imidazol-4-yl)ethyl]carbamate; tert-butyl [2-(5-bromo-1H-imidazol-4-yl)ethyl]carbamate; tert-butyl [2-(5-chloro-1H-imidazol-4-yl)ethyl]carbamate; tert-butyl [2-(5-iodo-1H-imidazol-4-yl)ethyl]carbamate
Localisation: cytosol (cytosolic isozymes hCA I and II)
Names used: carbonic anhydrase I; carbonic anhydrase II

Knaus, E.E.; Innocenti, A.; Scozzafava, A.; Supuran, C.T. Phenylethynylbenzenesulfonamide regioisomers strongly and selectively inhibit the transmembrane, tumor-associated carbonic anhydrase isoforms IX and XII over the cytosolic isoforms I and II (2011), Bioorg. Med. Chem. Lett., 21, 5892-5896.
Organisms: Homo sapiens
Protein: isozymes, hCA I, hCA II, hCA IX, and hCA XII
Inhibitors (-): 2-(phenylethynyl)benzenesulfonamide; 3-(phenylethynyl)benzenesulfonamide; 3-phenylpropanenitrile; 3-[(3-fluorophenyl)ethynyl]benzenesulfonamide; 3-[(3-methoxyphenyl)ethynyl]benzenesulfonamide; 3-[(4-methylphenyl)ethynyl]benzenesulfonamide; 4,5-dichlorobenzene-1,3-disulfonamide; 4-(phenylethynyl)benzenesulfonamide; 4-Aminobenzenesulfonamide; 4-[(3-fluorophenyl)ethynyl]benzenesulfonamide; 4-[(3-hydroxyphenyl)ethynyl]benzenesulfonamide; 4-[(3-methoxyphenyl)ethynyl]benzenesulfonamide; 4-[(4-methylphenyl)ethynyl]benzenesulfonamide; 4-[4-(methylsulfonyl)phenyl]-3-phenyldihydrofuran-2(3H)-one; acetazolamide; celecoxib; dichlorophenamide; development and synthesis of a series of compounds incorporating regioisomeric phenylethynylbenzenesulfonamide moieties, analysis of potential as inhibitors of the four human isozymes, hCA I, hCA II, hCA IX, and hCA XII. The position of the sulfamoyl group with respect to the alkyne functionality, and the nature of the moieties substituting the second aromatic ring are the principal structural features influencing CA inhibition. The para-sulfamoyl-substituted derivatives are effective inhibitors of CA IX and XII, the meta-substituted regioisomers of CA I, X and XII, whereas the ortho-substituted sulfonamides ae weak inhibitors of CA I, II and IX, but inhibit ignificantly CA XII, structure-activity relationship study, overview; N-(5-sulfamoyl-1,3,4-thiadiazol-2-yl)acetamide; phenylacetonitrile; rofecoxib; sulfanilamide; valdecoxib
Ki: 0.000001 mM for 3-[(3-fluorophenyl)ethynyl]benzenesulfonamide (isozyme CA IX, pH not specified in the publication, temperature not specified in the publication); 0.0000011 mM for 3-[(4-methylphenyl)ethynyl]benzenesulfonamide (isozyme CA IX, pH not specified in the publication, temperature not specified in the publication); 0.0000012 mM for 4-[(3-methoxyphenyl)ethynyl]benzenesulfonamide (isozyme CA XII, pH not specified in the publication, temperature not specified in the publication); 0.0000013 mM for 3-(phenylethynyl)benzenesulfonamide (isozyme CA XII, pH not specified in the publication, temperature not specified in the publication); 0.0000016 mM for 4-[(3-hydroxyphenyl)ethynyl]benzenesulfonamide (isozyme CA IX, pH not specified in the publication, temperature not specified in the publication); 0.0000017 mM for 3-[(3-methoxyphenyl)ethynyl]benzenesulfonamide (isozyme CA IX, pH not specified in the publication, temperature not specified in the publication); 0.0000057 mM for N-(5-sulfamoyl-1,3,4-thiadiazol-2-yl)acetamide (isozyme CA XII, pH not specified in the publication, temperature not specified in the publication); 0.0000058 mM for 4-[(3-fluorophenyl)ethynyl]benzenesulfonamide (isozyme CA IX, pH not specified in the publication, temperature not specified in the publication); 0.0000065 mM for 4-[(3-methoxyphenyl)ethynyl]benzenesulfonamide (isozyme CA IX, pH not specified in the publication, temperature not specified in the publication); 0.0000069 mM for 3-(phenylethynyl)benzenesulfonamide (isozyme CA IX, pH not specified in the publication, temperature not specified in the publication); 0.0000092 mM for 3-[(3-methoxyphenyl)ethynyl]benzenesulfonamide (isozyme CA XII, pH not specified in the publication, temperature not specified in the publication); 0.0000094 mM for 4-(phenylethynyl)benzenesulfonamide (isozyme CA XII, pH not specified in the publication, temperature not specified in the publication); 0.00001 mM for 2-(phenylethynyl)benzenesulfonamide (isozyme CA XII, pH not specified in the publication, temperature not specified in the publication); 0.000012 mM for N-(5-sulfamoyl-1,3,4-thiadiazol-2-yl)acetamide (isozyme CA II, pH not specified in the publication, temperature not specified in the publication); 0.000012 mM for 3-phenylpropanenitrile (isozyme CA XII, pH not specified in the publication, temperature not specified in the publication); 0.000013 mM for valdecoxib (isozyme CA XII, pH not specified in the publication, temperature not specified in the publication); 0.000016 mM for celecoxib (isozyme CA IX, pH not specified in the publication, temperature not specified in the publication); 0.000018 mM for celecoxib (isozyme CA XII, pH not specified in the publication, temperature not specified in the publication); 0.000021 mM for celecoxib (isozyme CA II, pH not specified in the publication, temperature not specified in the publication); 0.000025 mM for N-(5-sulfamoyl-1,3,4-thiadiazol-2-yl)acetamide (isozyme CA IX, pH not specified in the publication, temperature not specified in the publication); 0.000027 mM for valdecoxib (isozyme CA IX, pH not specified in the publication, temperature not specified in the publication); 0.000037 mM for 4-Aminobenzenesulfonamide (isozyme CA XII, pH not specified in the publication, temperature not specified in the publication); 0.000038 mM for 4,5-dichlorobenzene-1,3-disulfonamide (isozyme CA II, pH not specified in the publication, temperature not specified in the publication); 0.000043 mM for valdecoxib (isozyme CA II, pH not specified in the publication, temperature not specified in the publication); 0.00005 mM for 4,5-dichlorobenzene-1,3-disulfonamide (isozyme CA IX, pH not specified in the publication, temperature not specified in the publication); 0.00005 mM for 4,5-dichlorobenzene-1,3-disulfonamide (isozyme CA XII, pH not specified in the publication, temperature not specified in the publication); 0.000057 mM for 4-[(3-fluorophenyl)ethynyl]benzenesulfonamide (isozyme CA II, pH not specified in the publication, temperature not specified in the publication)
Ki: 0.000057 mM for 3-[(3-fluorophenyl)ethynyl]benzenesulfonamide (isozyme CA XII, pH not specified in the publication, temperature not specified in the publication); 0.000059 mM for 3-(phenylethynyl)benzenesulfonamide (isozyme CA I, pH not specified in the publication, temperature not specified in the publication); 0.000059 mM for 4-[(3-hydroxyphenyl)ethynyl]benzenesulfonamide (isozyme CA XII, pH not specified in the publication, temperature not specified in the publication); 0.000062 mM for 4-[(3-fluorophenyl)ethynyl]benzenesulfonamide (isozyme CA I, pH not specified in the publication, temperature not specified in the publication); 0.000068 mM for 4-[(4-methylphenyl)ethynyl]benzenesulfonamide (isozyme CA IX, pH not specified in the publication, temperature not specified in the publication); 0.000069 mM for 4-(phenylethynyl)benzenesulfonamide (isozyme CA IX, pH not specified in the publication, temperature not specified in the publication); 0.000076 mM for 3-[(3-methoxyphenyl)ethynyl]benzenesulfonamide (isozyme CA I, pH not specified in the publication, temperature not specified in the publication); 0.000076 mM for 4-[(3-fluorophenyl)ethynyl]benzenesulfonamide (isozyme CA XII, pH not specified in the publication, temperature not specified in the publication); 0.000078 mM for 4-[(3-methoxyphenyl)ethynyl]benzenesulfonamide (isozyme CA I, pH not specified in the publication, temperature not specified in the publication); 0.000078 mM for 3-[(3-fluorophenyl)ethynyl]benzenesulfonamide (isozyme CA I, pH not specified in the publication, temperature not specified in the publication); 0.000086 mM for phenylacetonitrile (isozyme CA XII, pH not specified in the publication, temperature not specified in the publication); 0.000087 mM for 4-[(3-hydroxyphenyl)ethynyl]benzenesulfonamide (isozyme CA I, pH not specified in the publication, temperature not specified in the publication); 0.000087 mM for 3-(phenylethynyl)benzenesulfonamide (isozyme CA II, pH not specified in the publication, temperature not specified in the publication); 0.000102 mM for 3-[(4-methylphenyl)ethynyl]benzenesulfonamide (isozyme CA I, pH not specified in the publication, temperature not specified in the publication); 0.000104 mM for 4-[(4-methylphenyl)ethynyl]benzenesulfonamide (isozyme CA XII, pH not specified in the publication, temperature not specified in the publication); 0.00024 mM for 4-Aminobenzenesulfonamide (isozyme CA II, pH not specified in the publication, temperature not specified in the publication); 0.00025 mM for acetazolamide (isozyme CA I, pH not specified in the publication, temperature not specified in the publication); 0.000294 mM for 4-Aminobenzenesulfonamide (isozyme CA IX, pH not specified in the publication, temperature not specified in the publication); 0.00041 mM for 3-[(4-methylphenyl)ethynyl]benzenesulfonamide (isozyme CA XII, pH not specified in the publication, temperature not specified in the publication); 0.0012 mM for dichlorophenamide (isozyme CA I, pH not specified in the publication, temperature not specified in the publication); 0.00171 mM for 3-[(4-methylphenyl)ethynyl]benzenesulfonamide (isozyme CA II, pH not specified in the publication, temperature not specified in the publication); 0.00214 mM for 3-[(3-fluorophenyl)ethynyl]benzenesulfonamide (isozyme CA II, pH not specified in the publication, temperature not specified in the publication); 0.004125 mM for 3-phenylpropanenitrile (isozyme CA II, pH not specified in the publication, temperature not specified in the publication); 0.00461 mM for phenylacetonitrile (isozyme CA II, pH not specified in the publication, temperature not specified in the publication); 0.00489 mM for 4-[(3-methoxyphenyl)ethynyl]benzenesulfonamide (isozyme CA II, pH not specified in the publication, temperature not specified in the publication); 0.00495 mM for 2-(phenylethynyl)benzenesulfonamide (isozyme CA II, pH not specified in the publication, temperature not specified in the publication); 0.0052 mM for 4-(phenylethynyl)benzenesulfonamide (isozyme CA II, pH not specified in the publication, temperature not specified in the publication)
Ki: 0.00522 mM for 4-[(4-methylphenyl)ethynyl]benzenesulfonamide (isozyme CA II, pH not specified in the publication, temperature not specified in the publication); 0.00529 mM for 4-[(3-hydroxyphenyl)ethynyl]benzenesulfonamide (isozyme CA II, pH not specified in the publication, temperature not specified in the publication); 0.00559 mM for 4-[(4-methylphenyl)ethynyl]benzenesulfonamide (isozyme CA I, pH not specified in the publication, temperature not specified in the publication); 0.00565 mM for 4-(phenylethynyl)benzenesulfonamide (isozyme CA I, pH not specified in the publication, temperature not specified in the publication); 0.006315 mM for 3-[(3-methoxyphenyl)ethynyl]benzenesulfonamide (isozyme CA II, pH not specified in the publication, temperature not specified in the publication); 0.00637 mM for 2-(phenylethynyl)benzenesulfonamide (isozyme CA IX, pH not specified in the publication, temperature not specified in the publication); 0.00845 mM for 3-phenylpropanenitrile (isozyme CA IX, pH not specified in the publication, temperature not specified in the publication); 0.0086 mM for phenylacetonitrile (isozyme CA IX, pH not specified in the publication, temperature not specified in the publication); 0.025 mM for sulfanilamide (isozyme CA I, pH not specified in the publication, temperature not specified in the publication); 0.05 mM for celecoxib (isozyme CA I, pH not specified in the publication, temperature not specified in the publication); 0.054 mM for valdecoxib (isozyme CA I, pH not specified in the publication, temperature not specified in the publication); 0.416 mM for 3-phenylpropanenitrile (isozyme CA I, pH not specified in the publication, temperature not specified in the publication); 0.674 mM for phenylacetonitrile (isozyme CA I, pH not specified in the publication, temperature not specified in the publication); 0.806 mM for 2-(phenylethynyl)benzenesulfonamide (isozyme CA I, pH not specified in the publication, temperature not specified in the publication)
Localisation: cytosol (isozymes CA I and CA II); membrane (transmembrane isozymes CA IX and CA XI)
Names used: carbonic anhydrase

Bertucci, A.; Innocenti, A.; Scozzafava, A.; Tambutte, S.; Zoccola, D.; Supuran, C.T. Carbonic anhydrase inhibitors. Inhibition studies with anions and sulfonamides of a new cytosolic enzyme from the scleractinian coral Stylophora pistillata (2011), Bioorg. Med. Chem. Lett., 21, 710-714.
Organisms: Stylophora pistillata
Protein: isozymes STPCA and STPCA-2
Natural substrates and products: H2CO3 <=> CO2 + H2O
Metals and ions: Zn2+ (required)
Inhibitors (-): ((3aS,5aR,8aR,8bS)-2,2,7,7-tetramethyltetrahydro-3aH-bis([1,3]dioxolo)[4,5-b:4',5'-d]pyran-3a-yl)methyl sulfamate; (6S)-4-(ethylamino)-6-methyl-5,6-dihydro-4H-thieno[2,3-b]thiopyran-2-sulfonamide 7,7-dioxide; 1,2-benzothiazol-3(2H)-one 1,1-dioxide; 1-(1,2-benzoxazol-3-yl)methanesulfonamide; 2-aminobenzenesulfonamide; 4,5-dichlorobenzene-1,3-disulfonamide; 4-(1,1-dioxido-1,2-thiazinan-2-yl)benzenesulfonamide; 4-(2-aminoethyl)benzenesulfonamide; 4-(aminomethyl)benzenesulfonamide; 4-(ethylamino)-6-(3-methoxypropyl)-5,6-dihydro-4H-thieno[2,3-b]thiopyran-2-sulfonamide 7,7-dioxide; 4-amino-3,5-dibromobenzenesulfonamide; 4-amino-3,5-diiodobenzenesulfonamide; 4-amino-3-chlorobenzenesulfonamide; 4-amino-3-fluorobenzenesulfonamide; 4-amino-6-(trifluoromethyl)benzene-1,3-disulfonamide; 4-amino-6-chlorobenzene-1,3-disulfonamide; 4-amino-N-(4-sulfamoylbenzyl)benzenesulfonamide; 4-amino-N-[2-(4-sulfamoylphenyl)ethyl]benzenesulfonamide; 4-Aminobenzenesulfonamide; 4-hydrazinylbenzenesulfonamide; 4-methylbenzenesulfonamide; 4-sulfamoyl-N-[2-(4-sulfamoylphenyl)ethyl]benzamide; 4-[(2-aminopyrimidin-4-yl)amino]benzenesulfonamide; 5-(2-chlorophenyl)-1,3,4-thiadiazole-2-sulfonamide; 5-amino-1,3,4-thiadiazole-2-sulfonamide; 5-imino-4-methyl-4,5-dihydro-1,3,4-thiadiazole-2-sulfonamide; 5-[(phenylsulfonyl)amino]-1,3,4-thiadiazole-2-sulfonamide; 5-[[(4-amino-3-chloro-5-fluorophenyl)sulfonyl]amino]-4,5-dihydro-1,3,4-thiadiazole-2-sulfonamide; 5-[[(4-aminophenyl)sulfonyl]amino]-1,3,4-thiadiazole-2-sulfonamide; 6-ethoxy-1,3-benzothiazole-2-sulfonamide; 6-hydroxy-1,3-benzothiazole-2-sulfonamide; acetazolamide; Br-; celecoxib; Cl-; CN-; CNO-; CO32-; dichlorophenamide; F-; H2NSO2NH2; H2NSO3H; HCO3-; HS-; HSO3-; I-; N-(3-chloro-1H-indol-7-yl)benzene-1,4-disulfonamide; N-[(2E)-3-methyl-5-sulfamoyl-1,3,4-thiadiazol-2(3H)-ylidene]acetamide; N3-; NO2-; NO3-; Ph-AsO3H2; phenyl-boronic acid; phenylarsonic acid; phenylboronic acid; SCN-; SO42-; sulfamic acid; sulfamide; valdecoxib
Ki: 0.000016 mM for acetazolamide (isozyme STPCA, pH 7.5, 20°C); 0.000074 mM for acetazolamide (isozyme STPCA-2, pH 7.5, 20°C); 0.000294 mM for 4-hydrazinylbenzenesulfonamide (isozyme STPCA, pH 7.5, 20°C); 0.0003 mM for 4-Aminobenzenesulfonamide (isozyme STPCA, pH 7.5, 20°C); 0.000333 mM for 5-[[(4-aminophenyl)sulfonyl]amino]-1,3,4-thiadiazole-2-sulfonamide (isozyme STPCA, pH 7.5, 20°C); 0.000357 mM for 5-imino-4-methyl-4,5-dihydro-1,3,4-thiadiazole-2-sulfonamide (isozyme STPCA, pH 7.5, 20°C); 0.000361 mM for 5-amino-1,3,4-thiadiazole-2-sulfonamide (isozyme STPCA, pH 7.5, 20°C); 0.000481 mM for 4-amino-6-(trifluoromethyl)benzene-1,3-disulfonamide (isozyme STPCA, pH 7.5, 20°C); 0.000493 mM for 4-amino-3-fluorobenzenesulfonamide (isozyme STPCA, pH 7.5, 20°C); 0.000508 mM for 4-(aminomethyl)benzenesulfonamide (isozyme STPCA, pH 7.5, 20°C); 0.000516 mM for 4-methylbenzenesulfonamide (isozyme STPCA, pH 7.5, 20°C); 0.00054 mM for 4-amino-3,5-dibromobenzenesulfonamide (isozyme STPCA, pH 7.5, 20°C); 0.000551 mM for 4-amino-3-chlorobenzenesulfonamide (isozyme STPCA, pH 7.5, 20°C); 0.000577 mM for 4-(2-aminoethyl)benzenesulfonamide (isozyme STPCA, pH 7.5, 20°C); 0.000607 mM for 5-(2-chlorophenyl)-1,3,4-thiadiazole-2-sulfonamide (isozyme STPCA, pH 7.5, 20°C); 0.000642 mM for 4-[(2-aminopyrimidin-4-yl)amino]benzenesulfonamide (isozyme STPCA, pH 7.5, 20°C); 0.00065 mM for 4-amino-N-[2-(4-sulfamoylphenyl)ethyl]benzenesulfonamide (isozyme STPCA, pH 7.5, 20°C); 0.000661 mM for 5-[[(4-amino-3-chloro-5-fluorophenyl)sulfonyl]amino]-4,5-dihydro-1,3,4-thiadiazole-2-sulfonamide (isozyme STPCA, pH 7.5, 20°C); 0.000675 mM for 2-aminobenzenesulfonamide (isozyme STPCA, pH 7.5, 20°C); 0.000695 mM for 4-amino-3,5-diiodobenzenesulfonamide (isozyme STPCA, pH 7.5, 20°C); 0.000701 mM for 6-hydroxy-1,3-benzothiazole-2-sulfonamide (isozyme STPCA, pH 7.5, 20°C); 0.00084 mM for 4-amino-6-chlorobenzene-1,3-disulfonamide (isozyme STPCA, pH 7.5, 20°C); 0.000868 mM for 4-amino-N-(4-sulfamoylbenzyl)benzenesulfonamide (isozyme STPCA, pH 7.5, 20°C); 0.000902 mM for 4-sulfamoyl-N-[2-(4-sulfamoylphenyl)ethyl]benzamide (isozyme STPCA, pH 7.5, 20°C); 0.0057 mM for H2NSO2NH2 (isozyme STPCA-2, pH not specified in the publication, temperature not specified in the publication); 0.0081 mM for phenyl-boronic acid (isozyme STPCA-2, pH not specified in the publication, temperature not specified in the publication); 0.0085 mM for H2NSO3H (isozyme STPCA-2, pH not specified in the publication, temperature not specified in the publication); 0.0672 mM for Ph-AsO3H2 (isozyme STPCA-2, pH not specified in the publication, temperature not specified in the publication); 0.24 mM for CO32- (isozyme STPCA-2, pH not specified in the publication, temperature not specified in the publication); 0.33 mM for SO42- (isozyme STPCA-2, pH not specified in the publication, temperature not specified in the publication); 0.43 mM for HSO3- (isozyme STPCA-2, pH not specified in the publication, temperature not specified in the publication); 0.51 mM for SCN- (isozyme STPCA-2, pH not specified in the publication, temperature not specified in the publication); 0.53 mM for Cl- (isozyme STPCA-2, pH not specified in the publication, temperature not specified in the publication); 0.69 mM for CNO- (isozyme STPCA-2, pH not specified in the publication, temperature not specified in the publication); 0.86 mM for CN- (isozyme STPCA-2, pH not specified in the publication, temperature not specified in the publication); 0.92 mM for F- (isozyme STPCA-2, pH not specified in the publication, temperature not specified in the publication); 0.96 mM for Br- (isozyme STPCA-2, pH not specified in the publication, temperature not specified in the publication); 0.99 mM for NO3- (isozyme STPCA-2, pH not specified in the publication, temperature not specified in the publication); 3.15 mM for NO2- (isozyme STPCA-2, pH not specified in the publication, temperature not specified in the publication); 3.94 mM for HS- (isozyme STPCA-2, pH not specified in the publication, temperature not specified in the publication)
Ki: 4.68 mM for N3- (isozyme STPCA-2, pH not specified in the publication, temperature not specified in the publication); 7.81 mM for HCO3- (isozyme STPCA-2, pH not specified in the publication, temperature not specified in the publication); 33 mM for I- (isozyme STPCA-2, pH not specified in the publication, temperature not specified in the publication)
Names used: carbonic anhydrase; STPCA; STPCA-2

Joseph, P.; Ouahrani-Bettache, S.; Montero, J.L.; Nishimori, I.; Minakuchi, T.; Vullo, D.; Scozzafava, A.; Winum, J.Y.; Koehler, S.; Supuran, C.T. A new beta-carbonic anhydrase from Brucella suis, its cloning, characterization, and inhibition with sulfonamides and sulfamates, leading to impaired pathogen growth (2011), Bioorg. Med. Chem., 19, 1172-1178.
Organisms: Brucella suis, Brucella suis 1330
Protein: A0A0H3GB68 (two beta class isozymes bsCA I and bsCA II, gene BR1829) [Brucella suis, Brucella suis 1330]
Natural substrates and products: H2CO3 <=> CO2 + H2O [Brucella suis, Brucella suis 1330]
Metals and ions: Zn2+ (beta class CAs contain four protein zinc ligands, one His, two Cys, and one Asp coordinated to Zn(II). At pH 8.0, no water is coordinated to the metal ion) [Brucella suis]
Inhibitors (-): 2-aminobenzenesulfonamide [Brucella suis]; 2-hydrazinylbenzenesulfonamide [Brucella suis]; 4-(2-aminoethyl)benzenesulfonamide [Brucella suis]; 4-(2-hydroxyethyl)benzenesulfonamide [Brucella suis]; 4-(aminomethyl)benzenesulfonamide [Brucella suis]; 4-(hydroxymethyl)benzenesulfonamide [Brucella suis]; 4-amino-3,5-dibromobenzenesulfonamide [Brucella suis]; 4-amino-3,5-diiodobenzenesulfonamide [Brucella suis]; 4-amino-3-chlorobenzenesulfonamide [Brucella suis]; 4-amino-3-fluorobenzenesulfonamide [Brucella suis]; 4-amino-6-(trifluoromethyl)benzene-1,3-disulfonamide [Brucella suis]; 4-amino-6-chlorobenzene-1,3-disulfonamide [Brucella suis]; 4-amino-N-(4-sulfamoylbenzyl)benzenesulfonamide [Brucella suis]; 4-amino-N-[2-(4-sulfamoylphenyl)ethyl]benzenesulfonamide [Brucella suis]; 4-Aminobenzenesulfonamide [Brucella suis]; 4-chlorophenyl sulfamate [Brucella suis]; 4-hydrazinylbenzenesulfonamide [Brucella suis]; 4-methylbenzenesulfonamide [Brucella suis]; 4-sulfamoyl-N-[2-(4-sulfamoylphenyl)ethyl]benzamide [Brucella suis]; 4-sulfamoylbenzoic acid [Brucella suis]; 4-[(2-aminopyrimidin-4-yl)amino]benzenesulfonamide [Brucella suis]; 5-(2-chlorophenyl)-1,3,4-thiadiazole-2-sulfonamide [Brucella suis]; 5-amino-1,3,4-thiadiazole-2-sulfonamide [Brucella suis]; 5-imino-4-methyl-4,5-dihydro-1,3,4-thiadiazole-2-sulfonamide [Brucella suis]; 5-[[(4-amino-3-chloro-5-fluorophenyl)sulfonyl]amino]-4,5-dihydro-1,3,4-thiadiazole-2-sulfonamide [Brucella suis]; 5-[[(4-aminophenyl)sulfonyl]amino]-1,3,4-thiadiazole-2-sulfonamide [Brucella suis]; 6-deoxy-N-(4-sulfamoylphenyl)-alpha-L-mannopyranosylamine [Brucella suis]; 6-hydroxy-1,3-benzothiazole-2-sulfonamide [Brucella suis]; acetazolamide [Brucella suis]; heptane-1,7-diyl disulfamate [Brucella suis]; best bsCA II inhibitors are some glycosylated sulfanilamides, aliphatic sulfamates, and halogenated sulfanilamides [Brucella suis]; N-(4-sulfamoylphenyl)-beta-D-galactopyranosylamine [Brucella suis]; N-(4-sulfamoylphenyl)-beta-D-idopyranosylamine [Brucella suis]
Ki: 0.0000073 mM for 6-deoxy-N-(4-sulfamoylphenyl)-alpha-L-mannopyranosylamine (pH 8.3, temperature not specified in the publication, isozyme bsCA II) [Brucella suis]; 0.0000089 mM for N-(4-sulfamoylphenyl)-beta-D-idopyranosylamine (pH 8.3, temperature not specified in the publication, isozyme bsCA I) [Brucella suis]; 0.0000092 mM for N-(4-sulfamoylphenyl)-beta-D-galactopyranosylamine (pH 8.3, temperature not specified in the publication, isozyme bsCA I) [Brucella suis]; 0.0000101 mM for N-(4-sulfamoylphenyl)-beta-D-galactopyranosylamine (pH 8.3, temperature not specified in the publication, isozyme bsCA II) [Brucella suis]; 0.0000112 mM for 5-imino-4-methyl-4,5-dihydro-1,3,4-thiadiazole-2-sulfonamide (pH 8.3, temperature not specified in the publication, isozyme bsCA II) [Brucella suis]; 0.0000146 mM for N-(4-sulfamoylphenyl)-beta-D-idopyranosylamine (pH 8.3, temperature not specified in the publication, isozyme bsCA II) [Brucella suis]; 0.000019 mM for 6-deoxy-N-(4-sulfamoylphenyl)-alpha-L-mannopyranosylamine (pH 8.3, temperature not specified in the publication, isozyme bsCA I) [Brucella suis]; 0.000021 mM for 4-[(2-aminopyrimidin-4-yl)amino]benzenesulfonamide (pH 8.3, temperature not specified in the publication, isozyme bsCA I) [Brucella suis]; 0.000027 mM for 4-sulfamoyl-N-[2-(4-sulfamoylphenyl)ethyl]benzamide (pH 8.3, temperature not specified in the publication, isozyme bsCA I) [Brucella suis]; 0.000033 mM for 5-(2-chlorophenyl)-1,3,4-thiadiazole-2-sulfonamide (pH 8.3, temperature not specified in the publication, isozyme bsCA I) [Brucella suis]; 0.000048 mM for 6-hydroxy-1,3-benzothiazole-2-sulfonamide (pH 8.3, temperature not specified in the publication, isozyme bsCA I) [Brucella suis]; 0.00006 mM for 4-amino-3,5-dibromobenzenesulfonamide (pH 8.3, temperature not specified in the publication, isozyme bsCA II) [Brucella suis]; 0.000063 mM for acetazolamide (isozyme bsCAI, pH 8.3, temperature not specified in the publication) [Brucella suis]; 0.000068 mM for 4-amino-N-[2-(4-sulfamoylphenyl)ethyl]benzenesulfonamide (pH 8.3, temperature not specified in the publication, isozyme bsCA II) [Brucella suis]; 0.00007 mM for 5-[[(4-aminophenyl)sulfonyl]amino]-1,3,4-thiadiazole-2-sulfonamide (pH 8.3, temperature not specified in the publication, isozyme bsCA I) [Brucella suis]; 0.000075 mM for heptane-1,7-diyl disulfamate (pH 8.3, temperature not specified in the publication, isozyme bsCA I) [Brucella suis]; 0.000079 mM for 4-chlorophenyl sulfamate (pH 8.3, temperature not specified in the publication, isozyme bsCA I) [Brucella suis]; 0.000079 mM for 4-amino-3-chlorobenzenesulfonamide (pH 8.3, temperature not specified in the publication, isozyme bsCA II) [Brucella suis]; 0.000083 mM for 4-amino-3-fluorobenzenesulfonamide (pH 8.3, temperature not specified in the publication, isozyme bsCA II) [Brucella suis]; 0.000083 mM for 6-hydroxy-1,3-benzothiazole-2-sulfonamide (pH 8.3, temperature not specified in the publication, isozyme bsCA II) [Brucella suis]; 0.000084 mM for 4-amino-3,5-diiodobenzenesulfonamide (pH 8.3, temperature not specified in the publication, isozyme bsCA II) [Brucella suis]; 0.000087 mM for 4-amino-6-(trifluoromethyl)benzene-1,3-disulfonamide (pH 8.3, temperature not specified in the publication, isozyme bsCA II) [Brucella suis]; 0.00009 mM for 4-sulfamoyl-N-[2-(4-sulfamoylphenyl)ethyl]benzamide (pH 8.3, temperature not specified in the publication, isozyme bsCA II) [Brucella suis]; 0.000094 mM for 4-amino-N-(4-sulfamoylbenzyl)benzenesulfonamide (pH 8.3, temperature not specified in the publication, isozyme bsCA II) [Brucella suis]; 0.000108 mM for 5-[[(4-aminophenyl)sulfonyl]amino]-1,3,4-thiadiazole-2-sulfonamide (pH 8.3, temperature not specified in the publication, isozyme bsCA II) [Brucella suis]; 0.000166 mM for 5-(2-chlorophenyl)-1,3,4-thiadiazole-2-sulfonamide (pH 8.3, temperature not specified in the publication, isozyme bsCA II) [Brucella suis]; 0.000186 mM for 5-[[(4-amino-3-chloro-5-fluorophenyl)sulfonyl]amino]-4,5-dihydro-1,3,4-thiadiazole-2-sulfonamide (pH 8.3, temperature not specified in the publication, isozyme bsCA I) [Brucella suis]